One subsystem of Published model iRS1563, a genome-scale metabolic model of Zea mays: 9 reactions and 11 genes.
The model file names no subsystems; reactions are grouped by the subsystem or pathway that their identifiers have in BiGG, VMH, KEGG or MetaCyc, so a group may be only a fragment of its pathway.

- NADH + 3 H+ + Folate -> NAD+ + Tetrahydrofolate in the cytoplasm. 5,6,7,8-Tetrahydrofolate:NAD+ oxidoreductase, encoded by LOC542492 [GRMZM2G152757].
- H2O + NADP+ + 10-Formyltetrahydrofolate <-> NADPH + CO2 + H+ + Tetrahydrofolate in the cytoplasm. 10-formyltetrahydrofolate:NADP+ oxidoreductase, encoded by LOC100384028 [GRMZM2G055331].
- H2O + 5,10-Methenyltetrahydrofolate + 5'-Phosphoribosylglycinamide <-> 2 H+ + Tetrahydrofolate + 5'-Phosphoribosyl-N-formylglycinamide in the cytoplasm. rxn03005, encoded by LOC103647433 [GRMZM2G159125] and LOC100501678 [GRMZM2G133943] and LOC103630236 [GRMZM2G066485] and LOC100280155 [GRMZM2G061969] and LOC100501678 [GRMZM2G133943] and LOC100501678 [GRMZM2G133943] and LOC100280155 [GRMZM2G061969].
- NADPH + 3 H+ + Folate -> NADP+ + Tetrahydrofolate in the cytoplasm. 5,6,7,8-Tetrahydrofolate:NADP+ oxidoreductase, encoded by LOC100284704 [GRMZM2G102404] or LOC100280755 [GRMZM2G037379].
- NADP+ + 5,10-Methylenetetrahydrofolate <-> NADPH + 5,10-Methenyltetrahydrofolate in the cytoplasm. 5,10-methylenetetrahydrofolate:NADP+ oxidoreductase, encoded by LOC541648 [GRMZM2G181362].
- NADH + H+ + Folate -> NAD+ + Dihydrofolate in the cytoplasm. Dihydrofolate:NAD+ oxidoreductase, no gene assigned.
- NADH + H+ + Dihydrofolate -> NAD+ + Tetrahydrofolate in the cytoplasm. 5,6,7,8-Tetrahydrofolate:NAD+ oxidoreductase, encoded by LOC100283204 [GRMZM2G312839].
- NADPH + H+ + Dihydrofolate -> NADP+ + Tetrahydrofolate in the cytoplasm. 5,6,7,8-Tetrahydrofolate:NADP+ oxidoreductase, encoded by GRMZM2G178628.
- 10-Formyltetrahydrofolate + L-Methionyl-tRNA -> H+ + Tetrahydrofolate + N-Formylmethionyl-tRNA in the cytoplasm. 10-Formyltetrahydrofolate:L-methionyl-tRNA N-formyltransferase, no gene assigned.

Subsystem: One carbon pool by folate